YEH1, Yeh1p (Saccharomyces cerevisiae S288c)

Lipid-related gene in the LIPID MAPS Proteome Database (LMP007033). Gene ID 850648. UniProt Q07804.

Synonyms: -
Alternate names: Yeh1p
EC Number: 3.1.1.13
Catalytic Activity: A steryl ester + H(2)O = a sterol + a fatty acid.
Function: Mediates the hydrolysis of steryl esters, thereby playing a central role in lipid metabolism. Under heme-deficient conditions, it constitutes the major steryl ester hydrolase, suggesting that it plays a central role in mobilization of steryl esters under anaerobic conditions. {ECO:0000269 PubMed:15713625, ECO:0000269 PubMed:16835446}.
Induction: Under heme-deficiency conditions. Heme-deficient induction requires ROX3. {ECO:0000269 PubMed:16835446}.
Ptm: Not N-glycosylated.
Similarity: Belongs to the AB hydrolase superfamily. {ECO:0000305}.
Subcellular Location: Lipid droplet. Membrane; Peripheral membrane protein.
BioCyc pathways: sterol:steryl ester interconversion; sterol:steryl ester interconversion (yeast)
GO function: sterol esterase activity (IDA)
GO process: lipid catabolic process (IEA); sterol metabolic process (IMP)
GO component: integral component of membrane (IDA); lipid particle (IDA)
Domains: Alpha/Beta hydrolase fold; Partial AB-hydrolase lipase domain